Equation: Hg + NADP(+) + H(+) = Hg(2+) + NADPH
Left side:
- Hg [mercury(0)]: CHEBI:16170; formula Hg, charge 0; SMILES [Hg]
- NADP(+) [NADP(3−)]: CHEBI:58349; formula C21H25N7O17P3, charge -3; SMILES NC(=O)c1ccc[n+]([C@@H]2O[C@H](COP(=O)([O-])OP(=O)([O-])OC[C@H]3O[C@@H](n4cnc5c(N)ncnc54)[C@H](OP(=O)([O-])[O-])[C@@H]3O)[C@@H](O)[C@H]2O)c1
- H(+) [hydron]: CHEBI:15378; formula H, charge 1; SMILES [H+]
Right side:
- Hg(2+) [mercury(2+)]: CHEBI:16793; formula Hg, charge 2; SMILES [Hg+2]
- NADPH [NADPH(4−)]: CHEBI:57783; formula C21H26N7O17P3, charge -4; SMILES NC(=O)C1=CN([C@@H]2O[C@H](COP(=O)([O-])OP(=O)([O-])OC[C@H]3O[C@@H](n4cnc5c(N)ncnc54)[C@H](OP(=O)([O-])[O-])[C@@H]3O)[C@@H](O)[C@H]2O)C=CC1
Reaction SMILES (left to right): [Hg].NC(=O)C1=CC=C[N+]([C@@H]2O[C@H](COP(=O)([O-])OP(=O)([O-])OC[C@H]3O[C@@H](N4C=NC5=C4N=CN=C5N)[C@H](OP(=O)([O-])[O-])[C@@H]3O)[C@@H](O)[C@H]2O)=C1.[H+]>>[Hg+2].NC(=O)C1=CN([C@@H]2O[C@H](COP(=O)([O-])OP(=O)([O-])OC[C@H]3O[C@@H](N4C=NC5=C4N=CN=C5N)[C@H](OP(=O)([O-])[O-])[C@@H]3O)[C@@H](O)[C@H]2O)C=CC1
Status: approved, chemically balanced.

Enzymes curated in Swiss-Prot (14 proteins, 14 organisms):
- Lysinibacillus sphaericus (Bacillus sphaericus): merA (D9J041; experimental; PMID:28894951)
- Pseudomonas aeruginosa: merA (P00392; experimental; PMID:6412751)
- Acidithiobacillus ferrooxidans (Thiobacillus ferrooxidans): merA (P17239; by similarity)
- Acinetobacter calcoaceticus: merA (Q52109; by similarity)
- Alcaligenes sp: merA (P94188; by similarity)
- Bacillus cereus: merA (P16171; by similarity)
- Enterobacter agglomerans (Erwinia herbicola) (Pantoea agglomerans): merA (P94702; by similarity)
- Pseudomonas fluorescens: merA (Q51772; by similarity)
- Serratia marcescens: merA (P08662; by similarity)
- Shewanella putrefaciens (Pseudomonas putrefaciens): merA (Q54465; by similarity)
- Shigella flexneri: merA (P08332; by similarity)
- Staphylococcus aureus: merA (P0A0E5; by similarity)
- Staphylococcus epidermidis (strain ATCC 12228 / FDA PCI 1200): merA (P0A0E4; by similarity)
- Streptomyces lividans: merA (P30341; by similarity)

Literature: PMID:6412751, PMID:20828160, PMID:6277900

Enzyme classification: EC 1.16.1.1, mercury(II) reductase
Gene Ontology function: GO:0016152 mercury (II) reductase (NADP+) activity
Cross-references: MetaCyc MERCURY-II-REDUCTASE-RXN; KEGG R02807
Rhea entry RHEA:23856.
